Relations of Homo sapiens ARAP1 in PhosphoSitePlus, through Pathway Commons

ARAP1 has its phosphorylation controlled by PTK6 [PMID 20554524, 20562096, 21983960, 22424773, 24275569, 24667141 and 1 more].
ARAP1 has its state changed by PTK6 [PMID 20554524, 20562096, 21275903, 21983960, 22424773, 24275569 and 2 more].